RHEA:27357: methyl halide transferase

Enzyme classification: EC 2.1.1.165, methyl halide transferase
Equation: iodide + S-adenosyl-L-methionine = iodomethane + S-adenosyl-L-homocysteine
Left side:
- iodide: CHEBI:16382; formula I, charge -1; SMILES [I-]
- S-adenosyl-L-methionine [S-adenosyl-L-methionine zwitterion]: CHEBI:59789; formula C15H23N6O5S, charge 1; SMILES C[S+](CC[C@H]([NH3+])C(=O)[O-])C[C@H]1O[C@@H](n2cnc3c(N)ncnc32)[C@H](O)[C@@H]1O
Right side:
- iodomethane: CHEBI:39282; formula CH3I, charge 0; SMILES CI
- S-adenosyl-L-homocysteine [S-adenosyl-L-homocysteine zwitterion]: CHEBI:57856; formula C14H20N6O5S, charge 0; SMILES Nc1ncnc2c1ncn2[C@@H]1O[C@H](CSCC[C@H]([NH3+])C(=O)[O-])[C@@H](O)[C@H]1O
Reaction SMILES (left to right): [I-].C[S+](CC[C@H]([NH3+])C(=O)[O-])C[C@H]1O[C@@H](N2C=NC3=C2N=CN=C3N)[C@H](O)[C@@H]1O>>[H]C([H])([H])I.NC1=NC=NC2=C1N=CN2[C@@H]1O[C@H](CSCC[C@H]([NH3+])C(=O)[O-])[C@@H](O)[C@H]1O
Status: approved, chemically balanced.
Cross-references: MetaCyc RXN-11241; KEGG R09523

Enzymes curated in Swiss-Prot (1 proteins, 1 organisms):
- Batis maritima (Maritime saltwort): BMCT, Methyl halide transferase (Q9ZSZ7; physiological direction left-to-right; experimental; PMID:10097085)

Literature: PMID:7721844, PMID:10097085, PMID:11791711, PMID:9687437, PMID:19723322
